A drug

Properties:
- Formula: C14H8NO4. Na
- Exact mass: 277.0351
- Mol weight: 277.21

Efficacy:
- Antidiabetic, Aldose reductase inhibitor

Targets:
- AKR1B1

Pathways of the targets:
- Fructose and mannose metabolism (hsa00051)
- Galactose metabolism (hsa00052)

Class:
- Antidiabetic agent
- DG01882  Aldose reductase inhibitor

Name of this drug: Alrestatin sodium (USAN)
KEGG drug D02835

Classification:
- Drug groups > Antidiabetic agent > DG01882  Aldose reductase inhibitor
- Target-based classification of drugs > Enzymes > Oxidoreductases (EC1) > Dehydrogenases > AKR1B1

Cross-references:
- CAS: 51876-97-2
- PubChem: 17396992
- LigandBox: D02835
- NIKKAJI: J13.101F
